EC 3.1.3.42: [glycogen-synthase-D] phosphatase

Reaction catalysed:
- [glycogen-synthase D] + H2O = [glycogen-synthase I] + phosphate
Comments:
- The product is EC 2.4.1.11.
Class: Hydrolases (EC 3.-.-.-) > Acting on ester bonds (EC 3.1.-.-) > Phosphoric monoester hydrolases (EC 3.1.3.-)
